Ponce-de-Léon2013 - Genome scale metabolic model for Blattabacterium cuenoti (iMP240) (BioModels MODEL1311070000): Cofactor Metabolism
Organism: Blattabacterium cuenoti
2 reactions and 2 genes.

1. aminomethyltransferase, EC 2.1.2.10
   5-Formyltetrahydrofolate_C20H21N7O7 + H+_H ⇌ H2O_H2O + 5,10-Methenyltetrahydrofolate_C20H20N7O6  (cytosol)
   Genes: BLBBGE_188

2. 5-formethyltetrahydrofolate cyclo-ligase, EC 6.3.3.2
   5-Formyltetrahydrofolate_C20H21N7O7 + ATP_C10H12N5O13P3 → ADP_C10H12N5O10P2 + 5,10-Methenyltetrahydrofolate_C20H20N7O6 + Phosphate_HO4P  (cytosol)
   Genes: BLBBGE_130

Genes: BLBBGE_188, BLBBGE_130